# Dopaxanthin quinone <=> Betanidin
KEGG reaction R08829

## Equation
Dopaxanthin quinone <=> Betanidin

## Compounds
* Betanidin (C08539, C18H16N2O8)
* Dopaxanthin quinone (C17753, C18H16N2O8)

## Substrate-product pairs
* Betanidin / Dopaxanthin quinone (RC02354)

## Pathways
* Betalain biosynthesis (map00965)
* Biosynthesis of secondary metabolites (map01110)

## Comment
* spontaneous
